A biochemical reaction

[Equation]
1,3,7-Trimethyluric acid + NADH + H+ + Oxygen <=> 1,3,7-Trimethyl-5-hydroxyisourate + NAD+ + H2O

[Compounds]
  H2O (C00001, H2O)
  NAD+ (C00003, C21H28N7O14P2)
  NADH (C00004, C21H29N7O14P2)
  Oxygen (C00007, O2)
  H+ (C00080, H)
  1,3,7-Trimethyluric acid (C16361, C8H10N4O3)
  1,3,7-Trimethyl-5-hydroxyisourate (C21144, C8H10N4O4)

[Substrate-product pairs]
  NAD+ / NADH (RC00001)
  1,3,7-Trimethyluric acid / 1,3,7-Trimethyl-5-hydroxyisourate (RC03373)

[Pathways]
  Caffeine metabolism (map00232)
  Microbial metabolism in diverse environments (map01120)

This reaction is 1,3,7-trimethylurate,NADH:oxygen oxidoreductase (1,3,7-trimethyl-5-hydroxyisourate forming).
KEGG reaction R11153

[Enzymes]
  1,3,7-trimethyluric acid 5-monooxygenase (EC 1.14.13.212)

[Orthologs]
  1,3,7-trimethyluric acid 5-monooxygenase (tmuM, K00492)

[Cross-references]
  RHEA: 48995
